N-acetylneuraminate degradation in Streptococcus pneumoniae (strain P1031)

Class: Amino-sugar metabolism

Sub-pathway: D-fructose 6-phosphate from N-acetylneuraminate
Step 5 of 5: Glucosamine-6-phosphate deaminase, gene nagB (SPP_1434), UniProt C1CLC3, EC 3.5.99.6
  alpha-D-glucosamine 6-phosphate + H2O = beta-D-fructose 6-phosphate + NH4(+) [RHEA:12172]
  Evidence for the pathway: by sequence model
